Amino sugar and nucleotide sugar metabolism in Papiliotrema laurentii
Subsystem of papla-GEM, a genome-scale metabolic model of Papiliotrema laurentii. It holds 22 reactions and 24 genes.

1. hexokinase (D-fructose:ATP) (r_0533), EC 2.7.1.1
   ATP + D-fructose => ADP + D-fructose 6-phosphate + H+  (cytoplasm)
   Genes: PAPLA_01860 or PAPLA_03777

2. glucose-6-phosphate isomerase (r_0467), EC 5.3.1.9
   D-glucose 6-phosphate <=> D-fructose 6-phosphate  (cytoplasm)
   Genes: PAPLA_03864

3. glutamine-fructose-6-phosphate transaminase (r_0477), EC 2.6.1.16
   D-fructose 6-phosphate + L-glutamine => alpha-D-glucosamine 6-phosphate + L-glutamate  (cytoplasm)
   Genes: PAPLA_03131

4. N-acetylglucosamine-6-phosphate synthase (r_0760), EC 2.3.1.4
   acetyl-CoA + alpha-D-glucosamine 6-phosphate <=> coenzyme A + H+ + N-acetyl-D-glucosamine 6-phosphate  (cytoplasm)
   Genes: PAPLA_05731 or PAPLA_05780

5. phosphoacetylglucosamine mutase (r_0882), EC 5.4.2.3
   N-acetyl-D-glucosamine 6-phosphate <=> N-acetyl-alpha-D-glucosamine 1-phosphate  (cytoplasm)
   Genes: PAPLA_05097

6. UDP-N-acetylglucosamine diphosphorylase (r_1069), EC 2.7.7.23
   H+ + N-acetyl-alpha-D-glucosamine 1-phosphate + UTP <=> diphosphate + UDP-N-acetyl-alpha-D-glucosamine  (cytoplasm)
   Genes: PAPLA_05912

7. chitin synthase (r_0272), EC 2.4.1.16
   UDP-N-acetyl-alpha-D-glucosamine => chitin + H+ + UDP  (cytoplasm)
   Genes: PAPLA_00263 or PAPLA_00949 or PAPLA_01466 or PAPLA_01851 or PAPLA_02409 or PAPLA_03388 or PAPLA_03389 or PAPLA_06395

8. chitin deacetylase (r_0271), EC 3.5.1.41
   chitin [cytoplasm] + H2O [cytoplasm] => acetate [cytoplasm] + chitosan [cell envelope] + H+ [cytoplasm]
   Genes: PAPLA_03127 or PAPLA_05978

9. phosphoglucosamine mutase (r_0890), EC 5.4.2.3
   alpha-D-glucosamine 1-phosphate <=> alpha-D-glucosamine 6-phosphate  (cytoplasm)
   Genes: PAPLA_05097

10. mannose-6-phosphate isomerase (r_0723), EC 5.3.1.8
   D-mannose 6-phosphate <=> D-fructose 6-phosphate  (cytoplasm)
   Genes: PAPLA_05632

11. hexokinase (D-glucose:ATP) (r_0534), EC 2.7.1.1, 2.7.1.2
   ATP + D-glucose => ADP + D-glucose 6-phosphate + H+  (cytoplasm)
   Genes: PAPLA_01860 or PAPLA_03777

12. phosphoglucomutase (r_0888), EC 5.4.2.2
   D-glucose 6-phosphate <=> D-glucose 1-phosphate  (cytoplasm)

13. UDPglucose--hexose-1-phosphate uridylyltransferase (r_1071), EC 2.7.7.12
   alpha-D-galactose 1-phosphate + UDP-D-glucose <=> D-glucose 1-phosphate + UDP-D-galactose  (cytoplasm)
   Genes: PAPLA_04098

14. UTP-glucose-1-phosphate uridylyltransferase (r_1084), EC 2.7.7.9
   D-glucose 1-phosphate + H+ + UTP <=> diphosphate + UDP-D-glucose  (cytoplasm)

15. UDPglucose 4-epimerase (r_1070), EC 5.1.3.2, 5.1.3.3
   UDP-D-glucose <=> UDP-D-galactose  (cytoplasm)
   Genes: PAPLA_04096 or PAPLA_05330

16. hexokinase (D-mannose:ATP) (r_0535), EC 2.7.1.1
   ATP + D-mannose => ADP + D-mannose 6-phosphate + H+  (cytoplasm)
   Genes: PAPLA_01860 or PAPLA_03777

17. phosphomannomutase (r_0902), EC 5.4.2.8
   D-mannose 1-phosphate <=> D-mannose 6-phosphate  (cytoplasm)
   Genes: PAPLA_00856

18. ATP:D-glucosamine 6-phosphotransferase (y300072), EC 2.7.1.1
   D-glucosamine + ATP => ADP + alpha-D-glucosamine 6-phosphate + H+  (cytoplasm)
   Genes: PAPLA_01860 or PAPLA_03777

19. phosphopentomutase (r_0907), EC 5.4.2.2, 5.4.2.7
   alpha-D-ribose 1-phosphate(2-) <=> ribose-5-phosphate  (cytoplasm)

20. mannose-1-phosphate guanylyltransferase (r_0722), EC 2.7.7.13
   D-mannose 1-phosphate + GTP + H+ => diphosphate + GDP-alpha-D-mannose  (cytoplasm)

21. galactokinase (r_0458), EC 2.7.1.6
   ATP + D-galactose => ADP + alpha-D-galactose 1-phosphate + H+  (cytoplasm)
   Genes: PAPLA_04097

22. galactose-1-phosphate uridylyltransferase (r_0459), EC 2.7.7.12
   alpha-D-galactose 1-phosphate + H+ + UTP => diphosphate + UDP-D-galactose  (cytoplasm)
   Genes: PAPLA_04098

Genes: PAPLA_03127, PAPLA_05978, PAPLA_00263, PAPLA_00949, PAPLA_01466, PAPLA_01851, PAPLA_02409, PAPLA_03388, PAPLA_03389, PAPLA_06395, PAPLA_04098, PAPLA_03864, PAPLA_03131, PAPLA_01860, PAPLA_03777, PAPLA_05632, PAPLA_05731, PAPLA_05780, PAPLA_05097, PAPLA_00856, PAPLA_05912, PAPLA_04096, PAPLA_05330, PAPLA_04097